Candidate Homo sapiens genes, from OCR of the figure and alias matching: BIN2, CPD

Caption: A diagram of the BR signal transduction pathways. In the absence of BR, BRI1 is inactive, and BIN2 phosphorylates BZR1 and BZR2/BES1 and targets them for degradation by the proteasome. BR binding to the cell-surface receptor BRI1 activates BRI1 kinase and leads to inhibition of the BIN2 kinase, allowing dephosphorylation and accumulation of BZR1 and BZR2/BES1 proteins in the nucleus. BZR2/BES1 activates BR-induced genes and growth responses. BZR1 mediates BR-regulated gene expression to confer growth response and feedback regulation of BR biosynthesis.
Paper: The GSK3-like kinase BIN2 phosphorylates and destabilizes BZR1, a positive regulator of the brassinosteroid signaling pathway in Arabidopsis. Jun-Xian He, et al. Proc Natl Acad Sci U S A. 2002 Jul 23;99(15):10185-10190. PMC126645, F4
Pathway figure: A diagram of the BR signal transduction pathways
